sertindole
organism not stated, Comparative Toxicogenomics Database, MeSH C066304

Interactions in context:
- sertindole binds to and results in decreased activity of ADRA1A protein (PMID 11596272)
- sertindole inhibits the reaction [BE 2254 binds to ADRA1A protein] (PMID 11596272)
- sertindole inhibits the reaction [BE 2254 binds to ADRA1B protein] (PMID 11596272)
- sertindole inhibits the reaction [BE 2254 binds to ADRA1D protein] (PMID 11596272)
